Regulon: Ipi regulon
Species: Bacillus subtilis 168
Database: DBTBS 4.1
Description: intracellular proteinase inhibitor
Regulator gene: intracellular proteinase inhibitor BsuPI
Factor type: Unique
Positions: relative to the transcription start

Activated targets (1):
- ispA: SigA? promoter, Shiga Y, et al. (1993): DB RG
